# probable permease of ABC transporter (PA2351)

Organism: Pseudomonas aeruginosa PAO1
Location: Cytoplasmic Membrane
General function: transport

## Gene Ontology
Component: membrane
Process: transport